Organism: Methanocella arvoryzae (strain DSM 22066 / NBRC 105507 / MRE50)

Sub-pathway: iminoaspartate from L-aspartate (dehydrogenase route)
Step 1 of 1: L-aspartate dehydrogenase, gene nadX (UNCMA_24780), UniProt Q0W7E0, EC 1.4.1.21
  L-aspartate + NADP(+) + H2O = oxaloacetate + NH4(+) + NADPH + H(+) [RHEA:11784]
  L-aspartate + NAD(+) + H2O = oxaloacetate + NH4(+) + NADH + H(+) [RHEA:11788]
  Evidence for the pathway: by sequence model

Pathway: NAD(+) biosynthesis (cofactor biosynthesis) in Methanocella arvoryzae (strain DSM 22066 / NBRC 105507 / MRE50).
